Salicin in Faecalibacterium prausnitzii
Subsystem of OptFlux repository model iFap484, a genome-scale metabolic model of Faecalibacterium prausnitzii. It holds 3 reactions and 3 genes.

- Phosphoenolpyruvate_C3H5O6P [cytosol] + Salicin_C13H18O7 [boundary] -> Pyruvate_C3H4O3 [cytosol] + Salicin 6-phosphate_C13H17O10P [cytosol]. salicin transport via PEP:Pyr PTS, encoded by FAEPRAA2165_00657.
- H2O_H2O + Salicin 6-phosphate_C13H17O10P -> D-Glucose 6-phosphate_C6H13O9P + 2-(Hydroxymethyl)phenol_C7H8O2 in the cytosol. 6-phospho-beta-glucosidase (EC 3.2.1.86), encoded by FAEPRAA2165_00425 and FAEPRAA2165_01165.
- 2-(Hydroxymethyl)phenol_C7H8O2 [cytosol] -> 2-(Hydroxymethyl)phenol_C7H8O2 [boundary]. Sink needed to allow oxamate to leave system, encoded by FAEPRAA2165_00425 and FAEPRAA2165_01165.